Ligand: (S)-3,4-DCPG
Type: synthetic organic

Targets:
mGlu4 receptor [GRM4] (agonist, full agonist; pEC50 5.1; human; PMID 11166323)
mGlu6 receptor [GRM6] (agonist, full agonist, selective; pEC50 5.4; human; PMID 11166323)
mGlu8 receptor [GRM8] (agonist, full agonist; pEC50 7.5; human; PMID 11166323)